# Serine proteases
Organism: Homo sapiens
Source: HGNC, mainclass

Members (41):
1. ENDOU, HTRA1, HTRA2, KLK11, KLK4, KLK6, KLK7, KLK8, LONP1, MASP1, PRSS1, PRSS12, PRSS16, PRSS2, PRSS21, PRSS22, PRSS23, PRSS27, PRSS29P, PRSS3, PRSS33, PRSS35, PRSS36, PRSS37, PRSS38, PRSS41, PRSS42P, PRSS45P, PRSS46P, PRSS47P, PRSS48, PRSS50, PRSS53, PRSS54, PRSS55, PRSS56, PRSS57, PRSS58, PRSS8, STEAP1, TPSG1